salicylate glucosides biosynthesis III

Organisms with evidence: Arabidopsis thaliana, Ipomoea nil, Nicotiana tabacum
Source: PlantCyc 17.0

Reactions in order:
1. salicylate + UDP-α-D-glucose => salicylate β-D-glucose ester + UDP (EC 2.4.1; RXN-11659)
   enzyme: salicylate glucosyltransferase [Nicotiana tabacum], encoded by TOGT1; evidence: PMID 9824316. Note: Togt1 (tobacco glucosyltransferase 1) is a member of group D of the glycosyltransferase. Members of this group have been shown to act on a wide variety of substrates. Based on in vitro assays, the Togt1 protein can act upon a number of phenylpropanoids and it has a low level of activity against some benzoic compounds, such as salicylate. One of the highest levels of Togt1 activity is observed with scopoletin, a compound with antimicrobial properties. Scopoletin levels increase in tomato during a hypersensitive response (HR) reaction to TMV (tobacco mosaic virus), however, in planta its glycoside, scopolin accumulates. Given the potential role of this enzyme in defense and the hypersensitive response, it is not surprising the Togt1 is induced by a fungal elicitor, the defense hormone salicylic acid, and during TMV-stimulated HR. Moreover, over-expression of Togt1 in tobacco leads to increased scopolin-glucosyltransferase activity and an accelerated cell death in a hypersensitive response to TMV. For the compounds tested using a GST:TOGT1 fusion expressed in E.coli, the relative activities of TOGT1 using various substrates are roughly: scopoletin (100%), esculetin (110%), umbelliferone (40%), benzoate, salicylate, and 3-hydroxybenzoate (less than 10% each), 4-hydroxybenzoate (58%), trans-cinnamate (45%), 4-coumarate (60%), trans-caffeate (60%), ferulate (20%), 2-coumarate (58%), coniferyl alcohol (25%), and trans-5-O-caffeoyl-D-quinate (barely detectable).
   enzyme: enzyme [Lotus japonicus], encoded by LjContig00222g0010297, Lj4g0011175, Lj4g0025345, Lj1g0007161, Lj3g0000963, Lj4g0004361, Lj4g0020319, Lj4g0023686, Lj6g0025855, Lj6g0022690, Lj4g0000540, Lj1g0021979
   enzyme: Glyma.02G105300 [Glycine max], encoded by Glyma.02G105300
   enzyme: Glyma.02G104800 [Glycine max], encoded by Glyma.02G104800
   enzyme: Glyma.02G105100 [Glycine max], encoded by Glyma.02G105100
   enzyme: Glyma.17G019400 [Glycine max], encoded by Glyma.17G019400
   enzyme: Glyma.17G019600 [Glycine max], encoded by Glyma.17G019600
   enzyme: Glyma.02G104900 [Glycine max], encoded by Glyma.02G104900
   enzyme: salicylate glucosyltransferase (ester-forming) [Arabidopsis thaliana], encoded by UGT74F2 (AT2G43820); evidence: PMID 12475971, 18385129, 18248508. Note: UGT74F2 is a glucosyltransferase that acts on benzoate and salicylate [PMID 17085977, 11641410]. It also appears to act on anthranilate and 4-aminobenzoate. A closely related enzyme in Arabidopsis, UGT74F1 seems to possess many over-lapping activities, but, it appears to be expressed at a lower level, and does have some biochemical differences. For instance, while UGT74F2 can catalyze the formation of SGE and SAG in vitro, UGT74F1 only appears to promote the formation of SAG. Transcript levels for UGT74F2 are increased in seedlings exposed to salicylate and abscisic acid, but decreased in responde to gibberellic acid. To date, the subcellular localization and precise biological function of UGT74F2 remain unknown, but, given its ability to act upon several different substrates, it may be involved in multiple biochemical pathways in planta. There is in vivo evidence for its participation in salicylic acid modification based on the reduction of SGE and SAG observed in a ugt74f2 mutant.
   enzyme: Glyma.17G019500 [Glycine max], encoded by Glyma.17G019500
   enzyme: Glyma.16G033700 [Glycine max], encoded by Glyma.16G033700
   enzyme: Glyma.07G254900 [Glycine max], encoded by Glyma.07G254900
   enzyme: Glyma.02G104700 [Glycine max], encoded by Glyma.02G104700
   enzyme: Glyma.07G254800 [Glycine max], encoded by Glyma.07G254800

Genes (25): TOGT1, LjContig00222g0010297, Glyma.02G105300, Lj4g0011175, Lj4g0025345, Lj1g0007161, Lj3g0000963, Glyma.02G104800, Glyma.02G105100, Lj4g0004361, Lj4g0020319, Glyma.17G019400, Glyma.17G019600, Glyma.02G104900, UGT74F2, Lj4g0023686, Lj6g0025855, Glyma.17G019500, Glyma.16G033700, Lj6g0022690, Glyma.07G254900, Glyma.02G104700, Lj4g0000540, Glyma.07G254800, Lj1g0021979

Identifier: PWY-6624
Pathway class: Salicylate Glycosylation
Expected taxonomic range: Nicotiana tabacum; Ipomoea nil; Arabidopsis thaliana
References: PMID 18248508, 17692286, 10593966, 18944942, 15734913

Summary:
General Background Salicylic acid (salicylate; SA) is an aromatic compound commonly found throughout the plant kingdom that is also found in some bacteria. In plants SA affects numerous biological and physiological processes, including plant defense (via the systematic acquired resistance system [PMID 15283665, 12873532]), allelopathy, flowering, and stomatal movement. Given its important signaling role, plants often chemically modify SA by attaching glycosyl, methyl, or other groups to SA to alters its activity, volatility, or other properties. One of the potential glucose-conjugates salicylate β-D-glucose ester (SGE), has been detected in a number of plant species, including Arabidopsis thaliana col [PMID 18248508], Nicotiana tabacum, Datura inoxia, and Thlaspi goesingense[PMID 15734913]. The specific biological role of SGE is still under investigation. Unlike the other SA glucose, salicylate 2-O-β-D-glucoside (SAG), SGE is not expected to be a more water soluable form of the compound, and there is evidence that it is not accepted by the vacuolar transporters that require a negative charge [PMID 15032822, 15871031]. SGE may serve as a high energy intermediate form of SA that can be used in additional biochemical pathways, or, it may be another storage form of this important signaling compound [PMID 18248508]. About This Pathway The formation of SGE has been demonstrated in vitro using glucosyltransferases in several plant species, including Ipomoea nil [PMID 17692286], Nicotiana tabacum [PMID 10593966], and Arabidopsis thaliana col [PMID 18248508]. In general, the enzymes from these organisms do not have high substrate specificity which may be a beneficial trait that allows the enzymes to detoxify numerous potential xenobiotics.
